Organism: Pseudomonas savastanoi pv. phaseolicola (strain 1448A / Race 6) (Pseudomonas syringae pv. phaseolicola (strain 1448A / Race 6))

Sub-pathway: D-alanine from L-alanine
Step 1 of 1: Alanine racemase, gene alr (PSPPH_0225), UniProt Q48PY9, EC 5.1.1.1
  L-alanine = D-alanine [RHEA:20249]
  Cofactors: pyridoxal 5'-phosphate
  Function: Catalyzes the interconversion of L-alanine and D-alanine. May also act on other amino acids.
  Evidence for the pathway: by sequence model

Pathway: D-alanine biosynthesis (amino-acid biosynthesis) in Pseudomonas savastanoi pv. phaseolicola (strain 1448A / Race 6) (Pseudomonas syringae pv. phaseolicola (strain 1448A / Race 6)).
